CRHR1: innate immunity interactions
Curated in InnateDB. Organism: Homo sapiens.

- Phosphorylation of CRHR1 by SRPK1 (phosphorylation reaction; SRPK1 as enzyme, CRHR1 as enzyme target). protein kinase assay, PMID 23602568